C1QTNF1: pathway-derived functional interactions
Reactome functional interaction network. Organism: Homo sapiens.

C1QTNF1 is acted on by [expression control] STAT3.